Pathway figure: Gene Expression Profile of the Hippocampus of Rats Subjected to Chronic Immobilization Stress
Paper: Gene Expression Profile of the Hippocampus of Rats Subjected to Chronic Immobilization Stress. Xiao-Hong Li, et al. PLoS One. 2013;8(3):e57621. PMC3609811, Figure 1
Possible Homo sapiens genes, matched automatically to the figure's text: COL3A1, CD44, VWF, NPNT, CHAD, SDC3, ITGA10, CD36, ITGA4, ITGB6, CD47

Caption: The most significant activate extracellular matrix receptor interaction path diagram of the 7-day stress group compared with the normal group. The red label for the channel of up-regulate genes: ITGB6, COL4A2, SPP1, LAMA1, LAMA5, COL1A1, COL1A, COL3A1, SDC3. The green label for the channel of down-regulate genes: ITGA10, ITGA4, CHAD.
